Psmd2: innate immunity interactions
Curated in InnateDB. Organism: Mus musculus.

Eed interacts with Psmd2 (physical association). coimmunoprecipitation, stem cell, embryo, PMID 24457600; affinity chromatography technology, PMID 24457600